Pathway: spermidine biosynthesis
Organism: Mycobacterium tuberculosis (strain CDC 1551 / Oshkosh)

Class: Amine and polyamine biosynthesis

Sub-pathway: spermidine from putrescine
Step 1 of 1: Polyamine aminopropyltransferase, gene speE (MT2675), UniProt P9WGE4, EC 2.5.1.16
  S-adenosyl 3-(methylsulfanyl)propylamine + putrescine = S-methyl-5'-thioadenosine + spermidine + H(+) [RHEA:12721]
  Location: Cell membrane; Multi-pass membrane protein
  Evidence for the pathway: by sequence model
